Working model
Akt/mTOR integrate energy metabolism with Wnt signal to influence wound epithelium growth in Gekko Japonicus. Qinghua Wang, et al. Commun Biol. 2022;5:1018. PMC9515156, F8

Schematic illustration of the Wnt pathway and low temperature regulated formation of wound epithelium and blastema. In response to tail shedding in the geckos, Wnt pathway is activated and then enhances the activity of Akt/mTOR. In condition of low temperature, the metabolic level of gecko decreases thus activates the AMPK activity, which in turn restrains the activity of mTOR. The increased Akt/mTOR activity is necessary for the proliferation of wound epithelium and formation of blastema.
